MNXR144109: reaction in the MetaNetX namespace

Reaction: 2-oxindole-3-acetate + a D-glucoside = 1-(2-oxindole-3-acetyl)-beta-D-glucose + a non glucosylated D-glucose acceptor
Not balanced or not checked.
Compounds:
- 2-oxindole-3-acetate (MNXM1363657; chebi:188445), C10H8NO3, charge -1, SMILES O=C([O-])CC1C(=O)NC2=C1C=CC=C2
- a D-glucoside (MNXM731052; chebi:35436), C6H11O6*, charge 0, SMILES [*]OC1O[C@H](CO)[C@@H](O)[C@H](O)[C@H]1O
- 1-(2-oxindole-3-acetyl)-beta-D-glucose (MNXM726982; chebi:136930), C16H19NO8, charge 0, SMILES O=C(CC1C(=O)NC2=C1C=CC=C2)O[C@@H]1O[C@H](CO)[C@@H](O)[C@H](O)[C@H]1O
- a non glucosylated D-glucose acceptor (MNXM96067; metacycM:Non-Glucosylated-Glucose-Acceptors), H4O*, charge 0, SMILES [H]O[*]([H])([H])[H]
EC numbers: 2.4.1

The same reaction in each source database:
- MetaCyc RXN-9088: 2-oxoindole-3-acetate + a glucosylated D-glucose acceptor => 1-(2-oxindole-3-acetyl)-beta-D-glucose + a non glucosylated D-glucose acceptor
